Transcriptional regulatory protein TyrR (tyrR, b1323, UniProt P07604)

Organism: Escherichia coli K-12 MG1655
General function: transcription, DNA-templated
Specific function: Involved in transcriptional regulation of aromatic amino acid biosynthesis and transport. Modulates the expression of at least 8 unlinked operons. Seven of these operons are regulated in response to changes in the concentration of the three aromatic amino acids (phenylalanine, tyrosine and tryptophan). These amino acids are suggested to act as co-effectors which bind to the TyrR protein to form an active regulatory protein. In most cases TyrR causes negative regulation, but positive effects on the tyrP gene have been observed at high phenylalanine concentrations.

Gene Ontology
Function: amino acid binding; aromatic compound catabolic process; ATP binding; DNA binding; intracellular; negative regulation of transcription, DNA-templated; phosphorelay response regulator activity; phosphorelay signal transduction system; protein-DNA complex; regulation of transcription, DNA-templated; sequence-specific DNA binding; sequence-specific DNA binding transcription factor activity; transcription regulatory region DNA binding; transcription, DNA-templated